Pathway figure: Enhanced Bioremediation Potential of Shewanella decolorationis RNA Polymerase Mutants and Evidence for Novel Azo Dye Biodegradation Pathways
Paper: Enhanced Bioremediation Potential of Shewanella decolorationis RNA Polymerase Mutants and Evidence for Novel Azo Dye Biodegradation Pathways. Xunchao Cai, et al. Front Microbiol. 2022;13:843807. PMC8981235, F6

Caption: Schematic cellular model of the novel identified azo dye degradation pathway in S. decolorationis. OM, IM, MQ, EMred, EMox, ECEase, ICEase, LMPR1, LMP2, RA1, and RA2 represent outer membrane, inner membrane, menaquinone, electron mediator in the reduced state, electron mediator in the oxidized state, extracellular enzymes, intracellular enzymes, low-molecular product-1, low-molecular product-2, stress response protein-1, and stress response protein-2, respectively. Proteins colored in red are key components in the hypothesized azo dye biodegradation models. Proteins colored in green are those not identified in the Ni1-3 genome. The solid arrows represent reactions or electron transfer pathways that have been determined previously. The dotted arrows represent reactions or electron transfer pathways hypothesized in this study.
